MNXR183980: reaction in the MetaNetX namespace

Reaction: acetyl-CoA (MNXM1104266) + fucoxanthinol (MNXM53959) = fucoxanthin (MNXM1363987) + CoA (MNXM727276)
Mass and charge balanced.
EC numbers: 2.3.1

The same reaction in each source database:
- MetaCyc RXN-19196: fucoxanthinol + acetyl-CoA => fucoxanthin + coenzyme A
- ModelSEED rxn41324: Acetyl-CoA + 8-oxo-trans-neoxanthin = CoA + (3'S,5'R,6'R)-3'-acetoxy-5,6-epoxy-3,5'-dihydroxy-6',7'-didehydro-5,6,7,8,5',6'-hexahydro-beta,beta-caroten-8-one
